Reaction: H2O + (N-Glycolylneuraminyl)-D-galactosyl-D-glucosylceramide <-> beta-D-Galactosyl-1,4-beta-D-glucosylceramide + N-Glycoloyl-neuraminate (SABIO-RK)
MetaNetX Reaction: MNXR132105

Clostridium perfringens: exo-alpha-sialidase (EC 3.2.1.18), nanH (P10481). Source: The release of N-acetyl- and N-glycolloyl-neuraminic acid from soluble complex carbohydrates and erythrocytes by bacterial, viral and mammalian sialidases (PMID 7325957).
  H2O + (N-Glycolylneuraminyl)-D-galactosyl-D-glucosylceramide => beta-D-Galactosyl-1,4-beta-D-glucosylceramide + N-Glycoloyl-neuraminate; pH 5.1, 37 °C; Vmax 5.167e-05 mol s^-1 g^-1, Km((N-Glycolylneuraminyl)-D-galactosyl-D-glucosylceramide) 5e-05 M
Homo sapiens: exo-alpha-sialidase (EC 3.2.1.18). Source: Human brain sialidase (PMID 4994328).
  (N-Glycolylneuraminyl)-D-galactosyl-D-glucosylceramide + H2O => N-Glycoloyl-neuraminate + beta-D-Galactosyl-1,4-beta-D-glucosylceramide; tissue cerebral cortex; pH 4.4, 37 °C; Vmax 5.278e-12 mol/s, Km((N-Glycolylneuraminyl)-D-galactosyl-D-glucosylceramide) 2.6e-05 M
Influenza A virus: exo-alpha-sialidase (EC 3.2.1.18). Source: The release of N-acetyl- and N-glycolloyl-neuraminic acid from soluble complex carbohydrates and erythrocytes by bacterial, viral and mammalian sialidases (PMID 7325957).
  (N-Glycolylneuraminyl)-D-galactosyl-D-glucosylceramide + H2O => N-Glycoloyl-neuraminate + beta-D-Galactosyl-1,4-beta-D-glucosylceramide; pH 5.5, 37 °C; Km((N-Glycolylneuraminyl)-D-galactosyl-D-glucosylceramide) 0.0021 M, Vmax 7e-05 mol s^-1 g^-1
Newcastle disease virus: exo-alpha-sialidase (EC 3.2.1.18). Source: The release of N-acetyl- and N-glycolloyl-neuraminic acid from soluble complex carbohydrates and erythrocytes by bacterial, viral and mammalian sialidases (PMID 7325957).
  H2O + (N-Glycolylneuraminyl)-D-galactosyl-D-glucosylceramide => beta-D-Galactosyl-1,4-beta-D-glucosylceramide + N-Glycoloyl-neuraminate; pH 5.5, 37 °C; Vmax 1.533e-05 mol s^-1 g^-1, Km((N-Glycolylneuraminyl)-D-galactosyl-D-glucosylceramide) 0.0056 M
Paenarthrobacter ureafaciens: exo-alpha-sialidase (EC 3.2.1.18), sia-AU (Q5W7Q2). Source: The release of N-acetyl- and N-glycolloyl-neuraminic acid from soluble complex carbohydrates and erythrocytes by bacterial, viral and mammalian sialidases (PMID 7325957).
  (N-Glycolylneuraminyl)-D-galactosyl-D-glucosylceramide + H2O => beta-D-Galactosyl-1,4-beta-D-glucosylceramide + N-Glycoloyl-neuraminate; pH 4.8, 37 °C; Vmax 2.333e-05 mol s^-1 g^-1, Km((N-Glycolylneuraminyl)-D-galactosyl-D-glucosylceramide) 0.00021 M
Vibrio cholerae: exo-alpha-sialidase (EC 3.2.1.18). Source: The release of N-acetyl- and N-glycolloyl-neuraminic acid from soluble complex carbohydrates and erythrocytes by bacterial, viral and mammalian sialidases (PMID 7325957).
  (N-Glycolylneuraminyl)-D-galactosyl-D-glucosylceramide + H2O => beta-D-Galactosyl-1,4-beta-D-glucosylceramide + N-Glycoloyl-neuraminate; pH 5.5, 37 °C; Km((N-Glycolylneuraminyl)-D-galactosyl-D-glucosylceramide) 0.0006 M, Vmax 4.25e-05 mol s^-1 g^-1